MNXR185404: reaction in the MetaNetX namespace

Reaction: (2E)-decenoyl-CoA (MNXM1104631) + N-(3-aminopropyl)hydroxylamine (MNXM12418) = CoA (MNXM727276) + N3-dec-2-enoyl-N3-hydroxy-1,3-diaminopropane (MNXM818906)
Mass and charge balanced.
Compounds:
- (2E)-decenoyl-CoA (MNXM1104631; chebi:61406), C31H48N7O17P3S, charge -4, SMILES CCCCCCC/C=C/C(=O)SCCNC(=O)CCNC(=O)[C@H](O)C(C)(C)COP(=O)([O-])OP(=O)([O-])OC[C@H]1O[C@@H](N2C=NC3=C2N=CN=C3N)[C@H](O)[C@@H]1OP(=O)([O-])[O-]
- N-(3-aminopropyl)hydroxylamine (MNXM12418; metacycM:CPD-1022), C3H11N2O, charge 1, SMILES [NH3+]CCCNO
- CoA (MNXM727276; chebi:57287), C21H32N7O16P3S, charge -4, SMILES CC(C)(COP(=O)([O-])OP(=O)([O-])OC[C@H]1O[C@@H](N2C=NC3=C2N=CN=C3N)[C@H](O)[C@@H]1OP(=O)([O-])[O-])[C@@H](O)C(=O)NCCC(=O)NCCS
- N3-dec-2-enoyl-N3-hydroxy-1,3-diaminopropane (MNXM818906; metacycM:CPD-21017), C13H27N2O2, charge 1, SMILES CCCCCCC/C=C/C(=O)N(O)CCC[NH3+]
EC numbers: 2.3.1

The same reaction in each source database:
- MetaCyc RXN-19509: (2E)-dec-2-enoyl-CoA + N-(3-aminopropyl)hydroxylamine => N3-dec-2-enoyl-N3-hydroxy-1,3-diaminopropane + coenzyme A
- ModelSEED rxn43846: (2E)-Decenoyl-CoA + N4-hydroxy-1-aminopropane = CoA + N3-dec-2-enoyl-N3-hydroxy-1,3-diaminopropane
